EC 2.7.1.198: protein-N(pi)-phosphohistidine--D-sorbitol phosphotransferase

Other names: D-sorbitol PTS permease; glucitol PTS permease; sorbitol PTS permease
Class: Transferases (EC 2.-.-.-) > Transferring phosphorus-containing groups (EC 2.7.-.-) > Phosphotransferases with an alcohol group as acceptor (EC 2.7.1.-)
Reaction catalysed:
- D-sorbitol(out) + N(pros)-phospho-L-histidyl-[protein] = D-sorbitol 6-phosphate(in) + L-histidyl-[protein]
Rhea reactions: D-sorbitol(out) + N(pros)-phospho-L-histidyl-[protein] = D-sorbitol 6-phosphate(in) + L-histidyl-[protein] (RHEA:42484)
Comments:
- This enzyme is a component (known as enzyme II) of a phosphoenolpyruvate (PEP)-dependent, sugar transporting phosphotransferase system (PTS).
- The system, which is found only in prokaryotes, simultaneously transports its substrate from the periplasm or extracellular space into the cytoplasm and phosphorylates it.
- The phosphate donor, which is shared among the different systems, is a phospho-carrier protein of low molecular mass that has been phosphorylated by EC 2.7.3.9.
- Enzyme II, on the other hand, is specific for a particular substrate, although in some cases alternative substrates can be transported with lower efficiency.
- The reaction involves a successive transfer of the phosphate group to several amino acids within the enzyme before the final transfer to the substrate.
- Formerly EC 2.7.1.69.

Swiss-Prot proteins (3 in 3 organisms):
- Clostridium beijerinckii (strain ATCC 51743 / NCIMB 8052) (Clostridium acetobutylicum): srlE (O32333)
- Erwinia amylovora (Fire blight bacteria): srlE (O32522)
- Escherichia coli (strain K12): srlE (P56580)
